Relations of Homo sapiens SLC35E2B in Comparative Toxicogenomics Database, through Pathway Commons
Pathway Commons computed the links between genes from records about chemicals. Many just mean that two genes share a chemical or a treatment in the cited papers.

SLC35E2B has its expression controlled by INS [PMID 28628672]; NOG [PMID 27188386].
SLC35E2B is affected by 3-isobutyl-1-methyl-7H-xanthine [PMID 28628672]; aflatoxin B1 [PMID 27153756]; bisphenol F [PMID 28628672]; butanal [PMID 26079696]; cadmium atom [PMID 35301059]; dexamethasone [PMID 28628672]; dicrotophos [PMID 28302478]; dorsomorphin [PMID 27188386]; gallic acid [PMID 34408198]; indometacin [PMID 28628672]; leflunomide [PMID 28988120]; paracetamol [PMID 21420995]; sunitinib [PMID 31533062]; valproic acid [PMID 23179753, 26272509, 27188386, 28001369, 29154799].